FR901512 biosynthetic gene cluster from fungal sp. No.14919 (MIBiG BGC0002192)

Organism: fungal sp. No.14919 (NCBI taxon 1813822)
Biosynthetic class: PKS
Locus: BDMC01000041.1, positions 200806-210498. Evidence linking the locus to the compound: Heterologous expression
Annotation: completeness unknown, quality questionable.

Compounds
- FR901512: SMILES CC1CC(C2=C(C1)C=CC(=C2/C=C/C(CC(CC(=O)O)O)O)C)OC(=O)C; bioactivity: inhibitor at 0.95 nanomolar; database ids chemspider:17330735, npatlas:NPA002301

Genes, in cluster order
- ANO14919_109980 (GAW21479.1): hypothetical protein. predicted role: biosynthetic; domain order PKS_KS(Iterative-KS) - PKS_AT - PKS_DH - cMT - PKS_KR - PKS_PP - Condensation_LCL

References: PMID 30403849, doi:10.7164/antibiotics.57.264